Pathway figure: Mitochondrial Retrograde Signaling at the crossroads of tumor bioenergetics, genetics and epigenetics
Paper: Mitochondrial Retrograde Signaling at the crossroads of tumor bioenergetics, genetics and epigenetics. Manti Guha, et al. Mitochondrion. ;13(6):10.1016/j.mito.2013.08.007. PMC3832239, F4
Text mining of the figure suggests these Homo sapiens genes: CREM, CREB3, CREB3L2, NFKB2, CREB3L4, ATF2, RELB, GPR162, REL, NFKB1, CREB1, CREB3L1, NFATC4, ATF1, RELA, CREB5, NFATC1, NFATC2, CREB3L3, NFAT5, NFATC3

Caption: The essential components of the Cn-mediated retrograde signaling pathway. In response to this stress signal, NFκB (cRel-p50) and the other signature transcription factors (as indicated) alongwith hnRNPA2 and Akt kinase are activated and translocated to the nucleus. Nuclear Akt phosphorylates hnRNPA2 which associates with the signature transcription factors by protein-protein interaction and stabilizes the enhanceosome complex. The transcriptional coactivator function of hnRNPA2 is essential for activation of the stress responsive nuclear genes Cathepsin L, RyR1, Glut4 and Akt1.
